Guanosine Triphosphate
Mus musculus, Comparative Toxicogenomics Database, MeSH D006160

Guanosine Triphosphate results in decreased activity of protein:
- Panx1 (PMID 19023039)

Interactions in context:
- Risedronic Acid results in increased abundance of [Guanosine Triphosphate binds to CDC42 protein] (PMID 16734383)
- Zoledronic Acid results in increased abundance of [Guanosine Triphosphate binds to CDC42 protein] (PMID 16734383)
- CSF1 protein results in increased abundance of [Guanosine Triphosphate binds to RAC1 protein] (PMID 16734383)
- Risedronic Acid promotes the reaction [CSF1 protein results in increased abundance of [Guanosine Triphosphate binds to RAC1 protein]] (PMID 16734383)
- PGP protein results in decreased phosphorylation of Guanosine Triphosphate (PMID 24338473)
- [Guanosine Triphosphate co-treated with Sodium Chloride] results in decreased activity of POMC protein modified form (PMID 2550106)
- GGTI 298 results in increased abundance of [Guanosine Triphosphate binds to RAC1 protein] (PMID 16734383)
- mevastatin results in increased abundance of [Guanosine Triphosphate binds to RAC1 protein] (PMID 16734383)
- Risedronic Acid results in increased abundance of [Guanosine Triphosphate binds to RAC1 protein] (PMID 16734383)
- Zoledronic Acid results in increased abundance of [Guanosine Triphosphate binds to RAC1 protein] (PMID 16734383)
- Dronabinol inhibits the reaction [Guanosine Triphosphate binds to and results in increased activity of RHOA protein] (PMID 29307655)
- Guanosine Triphosphate binds to and results in increased activity of RHOA protein (PMID 29307655)
- Risedronic Acid results in increased abundance of [Guanosine Triphosphate binds to RHOA protein] (PMID 16734383)
- Zoledronic Acid results in increased abundance of [Guanosine Triphosphate binds to RHOA protein] (PMID 16734383)

Effects on cell and tissue processes:
- Guanosine Triphosphate results in increased positive regulation of microtubule polymerization, in Melanocytes, Cell Line, Tumor (PMID 34654991)
